Nrip2 (MGI:MGI:1891884)
Organism: Mus musculus
Type: Gene Ontology causal activity model

Annotated activities:
- Nrip2 acts causally upstream of or within Notch signaling pathway [PMID 23117660]
- Nrip2 acts causally upstream of or within negative regulation of transcription by RNA polymerase II [PMID 10860982]
- Nrip2 has protein binding; input Rara [PMID 10860982]
- Nrip2 has protein binding; input Rorb [PMID 10860982]
Other statements:
- Nrip2 (located in nucleus) [PMID 10860982]